Ortholog: sphingomyelin phosphodiesterase 3
KEGG ortholog K12352
Symbol: SMPD3
EC: 3.1.4.12

Reactions catalysed
  Sphingomyelin + H2O <=> N-Acylsphingosine + Choline phosphate (R02541)

Pathways
  Sphingolipid metabolism (map00600)
  Metabolic pathways (map01100)

Functional classification
  Enzymes > 3. Hydrolases > 3.1  Acting on ester bonds > 3.1.4  Phosphoric-diester hydrolases > 3.1.4.12  sphingomyelin phosphodiesterase

Genes in model organisms
  Homo sapiens (human): SMPD3
  Mus musculus (house mouse): Smpd3
  Rattus norvegicus (rat): Smpd3
  Danio rerio (zebrafish): smpd5, smpd3

Cross-references
  GO: 0004767

References
  Hofmann K et al. Cloning and characterization of the mammalian brain-specific, Mg2+-dependent neutral sphingomyelinase. Proc Natl Acad Sci U S A 97:5895-900 (2000) doi:10.1073/pnas.97.11.5895
  Marchesini N et al. Role for mammalian neutral sphingomyelinase 2 in confluence-induced growth arrest of MCF7 cells. J Biol Chem 279:25101-11 (2004) doi:10.1074/jbc.M313662200
